MNXR158552: Carnitine O-Palmitoyltransferase

Reaction: (9Z)-heptadecenoyl-CoA (MNXM1101929) + (R)-carnitine (MNXM1105737) = CoA (MNXM727276) + Heptadecenoylcarnitine(8) (MNXM744583)
Mass and charge balanced.
Compounds:
- (9Z)-heptadecenoyl-CoA (MNXM1101929; chebi:74308), C38H62N7O17P3S, charge -4, SMILES CCCCCCC/C=C\CCCCCCCC(=O)SCCNC(=O)CCNC(=O)[C@H](O)C(C)(C)COP(=O)([O-])OP(=O)([O-])OC[C@H]1O[C@@H](N2C=NC3=C2N=CN=C3N)[C@H](O)[C@@H]1OP(=O)([O-])[O-]
- (R)-carnitine (MNXM1105737; chebi:16347), C7H15NO3, charge 0, SMILES C[N+](C)(C)C[C@H](O)CC(=O)[O-]
- CoA (MNXM727276; chebi:57287), C21H32N7O16P3S, charge -4, SMILES CC(C)(COP(=O)([O-])OP(=O)([O-])OC[C@H]1O[C@@H](N2C=NC3=C2N=CN=C3N)[C@H](O)[C@@H]1OP(=O)([O-])[O-])[C@@H](O)C(=O)NCCC(=O)NCCS
- Heptadecenoylcarnitine(8) (MNXM744583; biggM:M02103), C24H45NO4, charge 0, SMILES CCCCCCCCC=CCCCCCCC(=O)O[C@H](CC(=O)[O-])C[N+](C)(C)C

The same reaction in each source database:
- BiGG HMR_2651 (Carnitine O-Palmitoyltransferase): Coenzyme A + Heptadecenoylcarnitine(8) = L-Carnitine + 9Z-Heptadecenoyl Coenzyme A
- BiGG HMR_2653 (Carnitine O-Acetyltransferase): Coenzyme A + Heptadecenoylcarnitine(8) = L-Carnitine + 9Z-Heptadecenoyl Coenzyme A
